# Hypomyelinating leukodystrophy
KEGG disease H00679
Also called: Pelizaeus-Merzbacher disease (PMD)
Category: Inherited metabolic disorder

Hypomyelinating leukodystrophies (HMLs) are disorders involving aberrant myelin formation in the central nervous system. They are clinically characterized by early onset nystagmus, impaired motor development, ataxia, choreoathetoid movements, dysarthria and progressive limb spasticity. The prototype of primary HMLs is the X-linked Pelizaeus-Merzbacher disease (PMD) caused by mutations in PLP1 encoding proteolipid protein lipophilin. Pelizaeus-Merzbacher-like disease (PMLD) is clinically similar to classical PMD but is not associated with PLP1 mutations. PMLD appears to be inherited in an autosomal recessive manner and mutations have been identified in GJC2, AIMP1, HSPD1 and so on.

Genes
  (HLD1/PMD) PLP1 (proteolipid protein 1)
  (HLD2) GJC2 (gap junction protein gamma 2)
  (HLD3) AIMP1 (aminoacyl tRNA synthetase complex interacting multifunctional protein 1)
  (HLD4) HSPD1 (heat shock protein family D (Hsp60) member 1)
  (HLD5) FAM126A (hyccin PI4KA lipid kinase complex subunit 1)
  (HLD6) TUBB4A (tubulin beta 4A class IVa)
  (HLD7) POLR3A (RNA polymerase III subunit A)
  (HLD8) POLR3B (RNA polymerase III subunit B)
  (HLD9) RARS1 (arginyl-tRNA synthetase 1)
  (HLD10) PYCR2 (pyrroline-5-carboxylate reductase 2)
  (HLD11) POLR1C (RNA polymerase I and III subunit C)
  (HLD12) VPS11 (VPS11 core subunit of CORVET and HOPS complexes)
  (HLD13) HIKESHI (heat shock protein nuclear import factor hikeshi)
  (HLD14) UFM1 (ubiquitin fold modifier 1)
  (HLD15) EPRS1 (glutamyl-prolyl-tRNA synthetase 1)
  (HLD16) TMEM106B (transmembrane protein 106B)
  (HLD17) AIMP2 (aminoacyl tRNA synthetase complex interacting multifunctional protein 2)
  (HLD18) DEGS1 (delta 4-desaturase, sphingolipid 1)
  (HLD19) TMEM63A (transmembrane protein 63A)
  (HLD20) CNP (2'',3''-cyclic nucleotide 3'' phosphodiesterase)
  (HLD21) POLR3K (RNA polymerase III subunit K)
  (HLD22) CLDN11 (claudin 11)
  (HLD23) RNF220 (ring finger protein 220)
  (HLD24) ATP11A (ATPase phospholipid transporting 11A)
  (HLD25) TMEM163 (transmembrane protein 163)
  (HLD26) SLC35B2 (solute carrier family 35 member B2)
  (HLD27) POLR1A (RNA polymerase I subunit A)
  (HLD28) MAL (mal, T cell differentiation protein (MAL blood group))

Pathways
  Autophagy - animal (hsa04140)
  RNA polymerase (hsa03020)
  Cytosolic DNA-sensing pathway (hsa04623)
  Aminoacyl-tRNA biosynthesis (hsa00970)
  Sphingolipid signaling pathway (hsa04071)

Networks
  Regulation of kinetochore-microtubule interactions (nt06515)
  Autophagy (nt06532)
  Efferocytosis (nt06535)
  Cytoskeleton in neurons (nt06541)
  Lysosome biogenesis (nt06550)
  Integrated stress response (ISR) signaling pathway (nt06552)

Classification
  Human diseases in ICD-11 classification > 08 Diseases of the nervous system > Multiple sclerosis or other white matter disorders > 8A44  Leukodystrophies
  Pathway-based classification of diseases > Cellular processes > nt06515  Regulation of kinetochore-microtubule interactions
  Pathway-based classification of diseases > Cellular processes > nt06532  Autophagy
  Pathway-based classification of diseases > Cellular processes > nt06535  Efferocytosis
  Pathway-based classification of diseases > Cellular processes > nt06550  Lysosome biogenesis
  Pathway-based classification of diseases > Cellular processes > nt06541  Cytoskeleton in neurons
  Pathway-based classification of diseases > Cellular processes > nt06552  Integrated stress response (ISR) signaling pathway

Cross-references
  ICD-11: 8A44.3
  MeSH: D020371
  OMIM: 312080 608804 260600 612233 610532 612438 607694 614381 616140 616420 616494 616683 616881 617899 617951 617964 618006 618404 618688 619071 619310 619328 619688 619851 620243 620269 620675 620978

References
  Garbern JY. Pelizaeus-Merzbacher disease: Genetic and cellular pathogenesis. Cell Mol Life Sci 64:50-65 (2007) doi:10.1007/s00018-006-6182-8
  Gencic S et al. Pelizaeus-Merzbacher disease: an X-linked neurologic disorder of myelin metabolism with a novel mutation in the gene encoding proteolipid protein. Am J Hum Genet 45:435-42 (1989) PMID:2773936 [HLD1]
  Meyer E et al. Promoter mutation is a common variant in GJC2-associated Pelizaeus-Merzbacher-like disease. Mol Genet Metab 104:637-43 (2011) PMID:21959080 [HLD2]
  Feinstein M et al. Pelizaeus-Merzbacher-like disease caused by AIMP1/p43 homozygous mutation. Am J Hum Genet 87:820-8 (2010) PMID:21092922 [HLD3]
  Magen D et al. Mitochondrial hsp60 chaperonopathy causes an autosomal-recessive neurodegenerative disorder linked to brain hypomyelination and leukodystrophy. Am J Hum Genet 83:30-42 (2008) PMID:18571143 [HLD4]
  Zara F et al. Deficiency of hyccin, a newly identified membrane protein, causes hypomyelination and congenital cataract. Nat Genet 38:1111-3 (2006) PMID:16951682 [HLD5]
  Tonduti D et al. TUBB4A-related hypomyelinating leukodystrophy: New insights from a series of 12 patients. Eur J Paediatr Neurol 20:323-30 (2016) PMID:26643067 [HLD6]
  Bernard G et al. Mutations of POLR3A encoding a catalytic subunit of RNA polymerase Pol III cause a recessive hypomyelinating leukodystrophy. Am J Hum Genet 89:415-23 (2011) PMID:21855841 [HLD7]
  Saitsu H et al. Mutations in POLR3A and POLR3B encoding RNA Polymerase III subunits cause an autosomal-recessive hypomyelinating leukoencephalopathy. Am J Hum Genet 89:644-51 (2011) PMID:22036171 [HLD8]
  Wolf NI et al. Mutations in RARS cause hypomyelination. Ann Neurol 76:134-9 (2014) PMID:24777941 [HLD9]
  Nakayama T et al. Mutations in PYCR2, Encoding Pyrroline-5-Carboxylate Reductase 2, Cause Microcephaly and Hypomyelination. Am J Hum Genet 96:709-19 (2015) PMID:25865492 [HLD10]
  Thiffault I et al. Recessive mutations in POLR1C cause a leukodystrophy by impairing biogenesis of RNA polymerase III. Nat Commun 6:7623 (2015) PMID:26151409 [HLD11]
  Zhang J et al. A Founder Mutation in VPS11 Causes an Autosomal Recessive Leukoencephalopathy Linked to Autophagic Defects. PLoS Genet 12:e1005848 (2016) PMID:27120463 [HLD12]
  Edvardson S et al. Leukoencephalopathy and early death associated with an Ashkenazi-Jewish founder mutation in the Hikeshi gene. J Med Genet 53:132-7 (2016) PMID:26545878 [HLD13]
  Hamilton EMC et al. UFM1 founder mutation in the Roma population causes recessive variant of H-ABC. Neurology 89:1821-1828 (2017) PMID:28931644 [HLD14]
  Mendes MI et al. Bi-allelic Mutations in EPRS, Encoding the Glutamyl-Prolyl-Aminoacyl-tRNA Synthetase, Cause a Hypomyelinating Leukodystrophy. Am J Hum Genet 102:676-684 (2018) PMID:29576217 [HLD15]
  Simons C et al. A recurrent de novo mutation in TMEM106B causes hypomyelinating leukodystrophy. Brain 140:3105-3111 (2017) PMID:29186371 [HLD16]
  Shukla A et al. Homozygosity for a nonsense variant in AIMP2 is associated with a progressive neurodevelopmental disorder with microcephaly, seizures, and spastic quadriparesis. J Hum Genet 63:19-25 (2018) PMID:29215095 [HLD17]
  Karsai G et al. DEGS1-associated aberrant sphingolipid metabolism impairs nervous system function in humans. J Clin Invest 129:1229-1239 (2019) PMID:30620338 [HLD18]
  Yan H et al. Heterozygous Variants in the Mechanosensitive Ion Channel TMEM63A Result in Transient Hypomyelination during Infancy. Am J Hum Genet 105:996-1004 (2019) PMID:31587869 [HLD19]
  Al-Abdi L et al. CNP deficiency causes severe hypomyelinating leukodystrophy in humans. Hum Genet 139:615-622 (2020) PMID:32128616 [HLD20]
  Dorboz I et al. Mutation in POLR3K causes hypomyelinating leukodystrophy and abnormal ribosomal RNA regulation. Neurol Genet 4:e289 (2018) PMID:30584594 [HLD21]
  Riedhammer KM et al. De novo stop-loss variants in CLDN11 cause hypomyelinating leukodystrophy. Brain 144:411-419 (2021) PMID:33313762 [HLD22]
  Sferra A et al. Biallelic mutations in RNF220 cause laminopathies featuring leukodystrophy, ataxia and deafness. Brain 144:3020-3035 (2021) PMID:33964137 [HLD23]
  Segawa K et al. A sublethal ATP11A mutation associated with neurological deterioration causes aberrant phosphatidylcholine flipping in plasma membranes. J Clin Invest 131:148005 (2021) PMID:34403372 [HLD24]
  Yan H et al. Functional Study of TMEM163 Gene Variants Associated with Hypomyelination Leukodystrophy. Cells 11:cells11081285 (2022) PMID:35455965 [HLD25]
  Guasto A et al. Biallelic variants in SLC35B2 cause a novel chondrodysplasia with hypomyelinating leukodystrophy. Brain 145:3711-3722 (2022) PMID:35325049 [HLD26]
  Kara B et al. Severe neurodegenerative disease in brothers with homozygous mutation in POLR1A. Eur J Hum Genet 25:315-323 (2017) PMID:28051070 [HLD27]
  Elpidorou M et al. Missense mutation of MAL causes a rare leukodystrophy similar to Pelizaeus-Merzbacher disease. Eur J Hum Genet 30:860-864 (2022) PMID:35217805 [HLD28]
